# SRP54
Organism: Homo sapiens

Complexes listed under this subunit:
SRP19, SRP54 [PDB, hu.MAP2; PDB:1mfq]
SRPRA x2, SRP54 x2 [PDB; PDB:6y32, PDB:5l3q]
SRP54 x2 [PDB; PDB:6y2z, PDB:6y30, PDB:6y31, PDB:1qb2]